Caption: Vitamin D suppresses the β-catenin-dependent canonical Wnt pathway in both stem and non-stem colon cancer cells. Vitamin D inhibits the aberrant activation of Wnt signals by stimulating Wnt repressor DKK, exporting β-catenin from nucleus to cytosol, and interefering with the TCF/ β-catenin mediated oncogene expression via the formation of VDR- β-catenin complex. The suppressive effects of vitamin D on the Wnt pathway may also arise from the indirect interference with Snail, a transcription factor that enhances Wnt signaling. DKK: dickkopf, β: β-catenin, CBP: CREB binding protein, TCF: T-cell factor, VDR: vitamin D receptor.
Paper: Cancer Stem Cells: Potential Target for Bioactive Food Components. Young S. Kim, et al. J Nutr Biochem. ;23(7):691-698. PMC4518442, F2
Pathway figure: Vitamin D suppresses the Beta-catenin-dependent canonical Wnt pathway in both stem and non-stem colon cancer cells
